Automatic matches of the figure's words to Homo sapiens gene names (unchecked): PLG, SMAD7, SMAD3

Caption: (a) Mechanisms of adhesion formation: (1) Inhibition of fibrinolysis and ECM deposition. In this scenario, fibrin deposits become challenging to eliminate, and the accumulation of the ECM surpasses the tissue repair requirements; (2) Inflammatory response. This involves the increased production of TGF-β1. By regulating ECM deposition, TGF-β1 facilitates the formation and progression of adhesions; (3) Hypoxia. It stimulates increased expression of VEGF and TGF-β1 and TGF-β2 and enhances angiogenesis, leading to excessive ECM deposition and hyperproliferation of fibrous tissue, ultimately inducing adhesion formation [4]; (b,c) Physical isolation: (b) The lateral wall model of the cecum was established and the different effects with and without hydrogel treatment. Among them, the group with hydrogel applied effectively inhibited fibrosis by decreasing the levels of IL-6, IL-1β and TGF-β1 and activating the TGF-β1/Smad7 and limiting the TGF-β1/Smad3 signaling pathway, whereas the group without hydrogel experienced adhesions [23]; (c) An electrostatic spinning membrane to prevent adhesion and inhibit tumor recurrence or metastasis by removing residual tumor cells and immune activation [22]
Paper: Progress in Polysaccharide-Based Hydrogels for Preventing Postoperative Adhesions: A Review. Mengyao Chen, et al. Gels. 2025 Mar;11(3). PMC11942346, F1
Pathway figure: Mechanisms of adhesion formation: (1) Inhibition of fibrinolysis and ECM deposition
